A compound

Properties:
- Formula: C27H47N9O10S2
- Exact mass: 721.2887
- Mol weight: 721.85

Reactions:
- Trypanothione + NADP+ <=> this compound + NADPH + H+ (R03821, EC 1.8.1.12)
- Trypanothione + Dehydroascorbate <=> this compound + Ascorbate (R08358)
- Trypanothione + Tryparedoxin disulfide <=> this compound + Tryparedoxin (R08361)
- Trypanothione + ROOH <=> this compound + H2O + ROH (R08362, EC 1.11.1.-)
- 2'-Deoxyribonucleoside diphosphate + this compound + H2O <=> Ribonucleoside diphosphate + Trypanothione (R08364, EC 1.17.4.1)

Pathways:
- Glutathione metabolism (map00480)
- Metabolic pathways (map01100)

The compound described above: Trypanothione disulfide
KEGG compound C03170
Also called: Oxidized trypanothione

Cross-references:
- CAS: 96304-42-6
- PubChem: 6053
- ChEBI: 35490
- PDB-CCD: TS2[PDBj]
- J-GLOBAL: J634.980C
